Menaquinone biosynthesis in Brucella suis (strain ATCC 23445 / NCTC 10510)

Class: Quinol/quinone metabolism

Sub-pathway: menaquinol from 1,4-dihydroxy-2-naphthoate
Step 2 of 2: Ubiquinone/menaquinone biosynthesis C-methyltransferase UbiE, gene ubiE (BSUIS_B1061), UniProt A9WW74, EC 2.1.1.163, 2.1.1.201
  a 2-demethylmenaquinol + S-adenosyl-L-methionine = a menaquinol + S-adenosyl-L-homocysteine + H(+) [RHEA:42640]
  a 2-methoxy-6-(all-trans-polyprenyl)benzene-1,4-diol + S-adenosyl-L-methionine = a 5-methoxy-2-methyl-3-(all-trans-polyprenyl)benzene-1,4-diol + S-adenosyl-L-homocysteine + H(+) [RHEA:28286]
  Evidence for the pathway: by sequence model
